IMP biosynthesis via de novo pathway in Streptococcus pneumoniae serotype 19F (strain G54)

Class: Purine metabolism

Sub-pathway: 5-amino-1-(5-phospho-D-ribosyl)imidazole from N(2)-formyl-N(1)-(5-phospho-D-ribosyl)glycinamide
Step 2 of 2: Phosphoribosylformylglycinamidine cyclo-ligase, gene purM (SPG_0053), UniProt B5E5J6, EC 6.3.3.1
  2-formamido-N(1)-(5-O-phospho-beta-D-ribosyl)acetamidine + ATP = 5-amino-1-(5-phospho-beta-D-ribosyl)imidazole + ADP + phosphate + H(+) [RHEA:23032]
  Location: Cytoplasm
  Evidence for the pathway: by sequence model

Sub-pathway: 5-amino-1-(5-phospho-D-ribosyl)imidazole-4-carboxamide from 5-amino-1-(5-phospho-D-ribosyl)imidazole-4-carboxylate
Step 1 of 2: Phosphoribosylaminoimidazole-succinocarboxamide synthase, gene purC (SPG_0050), UniProt B5E5J3, EC 6.3.2.6
  5-amino-1-(5-phospho-D-ribosyl)imidazole-4-carboxylate + L-aspartate + ATP = (2S)-2-[5-amino-1-(5-phospho-beta-D-ribosyl)imidazole-4-carboxamido]succinate + ADP + phosphate + 2 H(+) [RHEA:22628]
  Evidence for the pathway: by sequence model

Sub-pathway: 5-formamido-1-(5-phospho-D-ribosyl)imidazole-4-carboxamide from 5-amino-1-(5-phospho-D-ribosyl)imidazole-4-carboxamide (10-formyl THF route)
Step 1 of 1: Bifunctional purine biosynthesis protein PurH, gene purH (SPG_0056), UniProt B5E5J9, EC 2.1.2.3, 3.5.4.10
  (6R)-10-formyltetrahydrofolate + 5-amino-1-(5-phospho-beta-D-ribosyl)imidazole-4-carboxamide = 5-formamido-1-(5-phospho-D-ribosyl)imidazole-4-carboxamide + (6S)-5,6,7,8-tetrahydrofolate [RHEA:22192]
  IMP + H2O = 5-formamido-1-(5-phospho-D-ribosyl)imidazole-4-carboxamide [RHEA:18445]
  Evidence for the pathway: by sequence model

Sub-pathway: IMP from 5-formamido-1-(5-phospho-D-ribosyl)imidazole-4-carboxamide
Step 1 of 1: Bifunctional purine biosynthesis protein PurH, gene purH (SPG_0056), UniProt B5E5J9, EC 2.1.2.3, 3.5.4.10
  (6R)-10-formyltetrahydrofolate + 5-amino-1-(5-phospho-beta-D-ribosyl)imidazole-4-carboxamide = 5-formamido-1-(5-phospho-D-ribosyl)imidazole-4-carboxamide + (6S)-5,6,7,8-tetrahydrofolate [RHEA:22192]
  IMP + H2O = 5-formamido-1-(5-phospho-D-ribosyl)imidazole-4-carboxamide [RHEA:18445]
  Evidence for the pathway: by sequence model
